GABAA receptor α2 subunit
Class: ligand-gated ion channel
Family: GABAA receptors
Genes: human GABRA2; mouse Gabra2; rat Gabra2

Ligands:
1. Endogenous: 5α-pregnan-3α-ol-20-one (allosteric modulator, potentiation, non-selective; human)
2. Endogenous: Zn2+ (allosteric modulator, inhibition; human)
3. Endogenous: tetrahydrodeoxycorticosterone (allosteric modulator, potentiation, non-selective; human)
4. Approved drug: alprazolam (allosteric modulator, positive, non-selective; pEC50 7.9; human; PMID 12408715)
5. Approved drug: clonazepam (allosteric modulator, positive, non-selective; pKi 8.8; human; PMID 2551039)
6. Approved drug: diazepam (allosteric modulator, positive, non-selective; pKi 7.8; human; PMID 2551039)
7. Approved drug: flumazenil (allosteric modulator, non-selective; pKi 9.1; human; Antagonist at α1 receptors, but allosteric modulator at other subtypes.; PMID 30275042)
8. Approved drug: flunitrazepam (allosteric modulator, positive, non-selective; pKi 8.3; human; PMID 8632757)
9. Approved drug: triazolam (allosteric modulator, positive; pKi 9.2; human; PMID 10633039)
10. Approved drug: zolpidem (allosteric modulator, positive; pKi 6.1; human; PMID 8391122)
11. CGS8216 (agonist, inverse agonist, selective; pKi 10.1; human; PMID 10633039)
12. ZK93423 (agonist, partial agonist; pKi 8.4; human; PMID 9651158)
13. [3H]muscimol (agonist, non-selective; human)
14. gaboxadol (agonist, non-selective; human)
15. isoguvacine (agonist, full agonist, non-selective; human)
16. isonipecotic acid (agonist, non-selective; human)
17. muscimol (agonist, full agonist, non-selective; human)
18. piperidine-4-sulphonic acid (agonist, full agonist, non-selective; human)
19. α3IA (allosteric modulator, inverse agonist, non-selective; human; PMID 30275042)
20. α5IA (allosteric modulator, inverse agonist, non-selective; human; PMID 30275042)
21. AZD7325 (allosteric modulator, positive; pKi 9.5; human)
22. DMCM (allosteric modulator, inverse agonist, non-selective; human; PMID 20303942)
23. L838417 (allosteric modulator, partial agonist, selective; human; partially selective; PMID 30275042)
24. MRK016 (allosteric modulator, inverse agonist, non-selective; human)
25. RO4938581 (allosteric modulator, inverse agonist, non-selective; human)
26. Ro15-4513 (allosteric modulator, inverse agonist, non-selective; human)
27. Ro19-4603 (allosteric modulator, inverse agonist, non-selective; human)
28. TP003 (allosteric modulator, antagonist, non-selective; human)
29. TPA023 (allosteric modulator, partial agonist, selective; human; low efficacy; PMID 30275042)
30. ZK93426 (allosteric modulator, antagonist, non-selective; human)
31. [11C]flumazenil (allosteric modulator, non-selective; human)
32. [18F]fluoroethylflumazenil (allosteric modulator, non-selective; human)
33. [3H]CGS8216 (allosteric modulator, mixed, non-selective; human; agonist and antagonist)
34. [3H]flunitrazepam (allosteric modulator, full agonist, non-selective; human)
35. bretazenil (allosteric modulator, full agonist, non-selective; human)
36. darigabat (allosteric modulator, positive; pKi 8.6; human)
37. ocinaplon (allosteric modulator, partial agonist, non-selective; human)
38. [3H]gabazine (antagonist, non-selective; human)
39. bicuculline (antagonist; human)
40. gabazine (antagonist, non-selective; human)
41. TBPS (channel blocker, non-selective; human)
42. [35S]TBPS (channel blocker, non-selective; human)
43. picrotoxin (channel blocker, non-selective; human)